# small Cajal body-specific RNA 8
KEGG ortholog K27167
Symbol: SCARNA8, U92

Functional classification:
* KEGG Orthology (KO) > Brite Hierarchies > Protein families: genetic information processing > Spliceosome
* Spliceosome > Splicing related RNAs

Genes in model organisms:
* Homo sapiens (human): SCARNA8
* Mus musculus (house mouse): Scarna8
* Drosophila melanogaster (fruit fly): scaRNA:PsiU2-35.45
* Rattus norvegicus (rat): 120095731, Scarna8

References:
* Darzacq X et al. Cajal body-specific small nuclear RNAs: a novel class of 2'-O-methylation and pseudouridylation guide RNAs. EMBO J 21:2746-56 (2002) PMID:12032087
